signal dependent regulation of myogenesis by corepressor mitr

Organism: Homo sapiens
Source: BioCarta (as imported by the Pathway Interaction Database) mitrpathway

Outcomes:
- skeletal muscle development: activators (+): MEF2/MYOD
- skeletal muscle development: negative regulators: MITR/MEF2

Steps (the source gives no order; links and order are inferred where one step's product is used by another):

Step 1. Complex assembly
Equation: MYOD (MYOD1) + MEF2 => MEF2/MYOD
Compartment: nucleus
Where:
  MEF2 = any of MEF2 polypeptide C (MEF2C), MEF2 polypeptide B (BORCS8-MEF2B), MEF2 polypeptide D (MEF2D), MEF2 polypeptide A (MEF2A)
  MEF2/MYOD = complex of MYOD (MYOD1), MEF2
Leads to: skeletal muscle development

Step 2. Complex assembly
Equation: MEF2 + MITR (HDAC9) => MITR/MEF2
Compartment: nucleus
Where:
  MITR/MEF2 = complex of MITR (HDAC9), MEF2 polypeptide C (MEF2C)
Leads to: skeletal muscle development

Step 3.
Equation: MITR (HDAC9) => MITR (HDAC9) {inactive}
Compartment: nucleus
Catalysed by: CaMKI/CaM/Ca ++ (nuc) {active}
Where:
  CaMKI/CaM/Ca ++ (nuc) {active} = complex of CaM, CaMKI, calcium
  CaM = any of Similar to CaM1, Similar to CaM2, CaM1, CaM2 (CAMK2B), CaM3, Similar to CaM3
  CaMKI = any of Calcium/calmodulin-dependent protein kinase IG, Calcium/calmodulin-dependent protein kinase I
Leads to: step 4

Step 4. Complex assembly
Equation: MITR (HDAC9) {inactive} + 14-3-3 (YWHAH) => MITR/14-3-3
Compartment: nucleus
Where:
  MITR/14-3-3 = complex of MITR (HDAC9) {inactive}, 14-3-3 (YWHAH)

Genes (8): BORCS8-MEF2B, CAMK2B, HDAC9, MEF2A, MEF2C, MEF2D, MYOD1, YWHAH